# yhcN

Organism: Bacillus subtilis 168
Source: DBTBS 4.1

Genes
Genes Synonyms Direction Genome position Function COG ID
yhcN
+ 989022..989591

 

Operon evidence: Genome analysis
Reference: Bagyan I, et al. (1998), Genbank X96983

Promoters

Binding factor Regulation Location Absolute position Binding seq.(cis-element) Experimental evidence
SigF Promoter -40:+19 988958..989016 TTTGCATGCATAATTAAAGCCAGTTAGAAAAACCTATAAGTAAAGTGATAAAGGAGGAA Bagyan I, et al. (1998): PE DB OV RG
SigG Promoter -40:+7 988958..989004 TTTGCATGCATAATTAAAGCCAGTTAGAAAAACCTATAAGTAAAGTG Bagyan I, et al. (1998): PE DB OV RG

Terminator

Terminator sequence Absolute position Position from stop codon Free energy [kcal/mol] Downstream of
AAGAAGCCGCACAATTTGTGCGGCTTTTTCTTTGCGTTA
     >>>>>>>>   <<<<<<<<
989601..989619
10..28
-16.1
yhcN
